Pathway figure: Schematic diagram of miR-301a-3p based signalling circuit of trastuzumab resistance in HER2-positive GC
Paper: miR-301a-3p induced by endoplasmic reticulum stress mediates the occurrence and transmission of trastuzumab resistance in HER2-positive gastric cancer. Jing Guo, et al. Cell Death Dis. 2021 Jul;12(7):696. PMC8277821, F8
Text mining of the figure suggests these Homo sapiens genes: IGF1R, FGFR1, LRIG1
Text mining of the figure suggests these Mus musculus genes: Igf1r, Fgfr1, Lrig1

Caption: miR-301a-3p promoted trastuzumab resistance in ER stressed GC cells by downregulating the expression of LRIG1, resulting in an increase in the expression of IGF-1R and FGFR1, and the activation of ERK and AKT signalling pathway. Moreover, miR-301a-3p could be carried by exosomes and secreted by ER stressed GC cells, transmitting trastuzumab resistance to unstressed recipient cells.
